C1QTNF9 (Homo sapiens): relations recorded in Comparative Toxicogenomics Database

C1QTNF9 is affected by Arsenic [PMID 25304211]; benzo[a]pyrene [PMID 27901495]; copper(II) sulfate [PMID 19549813]; paracetamol [PMID 26690555]; valproic acid [PMID 29154799].